Pathway: (R)-pantothenate biosynthesis
Organism: Thiobacillus denitrificans (strain ATCC 25259 / T1)

Class: Cofactor biosynthesis

Sub-pathway: (R)-pantoate from 3-methyl-2-oxobutanoate
Step 1 of 2: 3-methyl-2-oxobutanoate hydroxymethyltransferase, gene panB (Tbd_2053), UniProt Q3SH83, EC 2.1.2.11
  (6R)-5,10-methylene-5,6,7,8-tetrahydrofolate + 3-methyl-2-oxobutanoate + H2O = 2-dehydropantoate + (6S)-5,6,7,8-tetrahydrofolate [RHEA:11824]
  Cofactors: Mg(2+)
  Location: Cytoplasm
  Function: Catalyzes the reversible reaction in which hydroxymethyl group from 5,10-methylenetetrahydrofolate is transferred onto alpha-ketoisovalerate to form ketopantoate.
  Evidence for the pathway: by sequence model

Sub-pathway: beta-alanine from L-aspartate
Step 1 of 1: Aspartate 1-decarboxylase, gene panD (Tbd_2055), UniProt Q3SH81, EC 4.1.1.11
  L-aspartate + H(+) = beta-alanine + CO2 [RHEA:19497]
  Cofactors: pyruvate
  Location: Cytoplasm
  Function: Catalyzes the pyruvoyl-dependent decarboxylation of aspartate to produce beta-alanine.
  Evidence for the pathway: by sequence model

Sub-pathway: (R)-pantothenate from (R)-pantoate and beta-alanine
Step 1 of 1: Pantothenate synthetase, gene panC (Tbd_2054), UniProt Q3SH82, EC 6.3.2.1
  (R)-pantoate + beta-alanine + ATP = (R)-pantothenate + AMP + diphosphate + H(+) [RHEA:10912]
  Location: Cytoplasm
  Evidence for the pathway: by sequence model
